RHEA:40367: 1-octadecanoyl-2-(9Z)-octadecenoyl-sn-glycero-3-phospho-1D-myo-inositol 4-phosphate + ATP = 1-octadecanoyl-2-(9Z)-octadecenoyl-sn-glycero-3-phospho-1D-myo-inositol 4,5-bisphosphate + ADP + H(+)

Left side:
- 1-octadecanoyl-2-(9Z)-octadecenoyl-sn-glycero-3-phospho-1D-myo-inositol 4-phosphate [1-stearoyl-2-oleoyl-sn-glycero-3-phospho-1D-myo-inositol 4-phosphate(3−)]: CHEBI:77139; formula C45H83O16P2, charge -3; SMILES CCCCCCCC/C=C\CCCCCCCC(=O)O[C@H](COC(=O)CCCCCCCCCCCCCCCCC)COP(=O)([O-])O[C@H]1[C@H](O)[C@@H](O)[C@H](OP(=O)([O-])[O-])[C@@H](O)[C@H]1O
- ATP [ATP(4−)]: CHEBI:30616; formula C10H12N5O13P3, charge -4; SMILES Nc1ncnc2c1ncn2[C@@H]1O[C@H](COP(=O)([O-])OP(=O)([O-])OP(=O)([O-])[O-])[C@@H](O)[C@H]1O
Right side:
- 1-octadecanoyl-2-(9Z)-octadecenoyl-sn-glycero-3-phospho-1D-myo-inositol 4,5-bisphosphate [1-stearoyl-2-oleoyl-sn-glycero-3-phospho-1D-myo-inositol 4,5-biphosphate(5−)]: CHEBI:77140; formula C45H82O19P3, charge -5; SMILES CCCCCCCC/C=C\CCCCCCCC(=O)O[C@H](COC(=O)CCCCCCCCCCCCCCCCC)COP(=O)([O-])O[C@@H]1[C@H](O)[C@H](O)[C@@H](OP(=O)([O-])[O-])[C@H](OP(=O)([O-])[O-])[C@H]1O
- ADP [ADP(3−)]: CHEBI:456216; formula C10H12N5O10P2, charge -3; SMILES Nc1ncnc2c1ncn2[C@@H]1O[C@H](COP(=O)([O-])OP(=O)([O-])[O-])[C@@H](O)[C@H]1O
- H(+) [hydron]: CHEBI:15378; formula H, charge 1; SMILES [H+]
Reaction SMILES (left to right): CCCCCCCC/C=C\CCCCCCCC(=O)O[C@H](COC(=O)CCCCCCCCCCCCCCCCC)COP(=O)([O-])O[C@H]1[C@H](O)[C@@H](O)[C@H](OP(=O)([O-])[O-])[C@@H](O)[C@H]1O.NC1=NC=NC2=C1N=CN2[C@@H]1O[C@H](COP(=O)([O-])OP(=O)([O-])OP(=O)([O-])[O-])[C@@H](O)[C@H]1O>>CCCCCCCC/C=C\CCCCCCCC(=O)O[C@H](COC(=O)CCCCCCCCCCCCCCCCC)COP(=O)([O-])O[C@@H]1[C@H](O)[C@H](O)[C@@H](OP(=O)([O-])[O-])[C@H](OP(=O)([O-])[O-])[C@H]1O.NC1=NC=NC2=C1N=CN2[C@@H]1O[C@H](COP(=O)([O-])OP(=O)([O-])[O-])[C@@H](O)[C@H]1O.[H+]
Status: approved, chemically balanced.
Gene Ontology function: GO:0016308 1-phosphatidylinositol-4-phosphate 5-kinase activity
Specific form of: a 1,2-diacyl-sn-glycero-3-phospho-(1D-myo-inositol 4-phosphate) + ATP = a 1,2-diacyl-sn-glycero-3-phospho-(1D-myo-inositol-4,5-bisphosphate) + ADP + H(+) (RHEA:14425)

Enzymes curated in Swiss-Prot (10 proteins, 4 organisms):
- Homo sapiens (Human): PIP5K1B, Phosphatidylinositol 4-phosphate 5-kinase type-1 beta (O14986; physiological direction left-to-right; by similarity); PIP5K1C, Phosphatidylinositol 4-phosphate 5-kinase type-1 gamma (O60331; physiological direction left-to-right; experimental; PMID:22942276); PIP5K1A, Phosphatidylinositol 4-phosphate 5-kinase type-1 alpha (Q99755; physiological direction left-to-right; experimental; PMID:22942276)
- Mus musculus (Mouse): Pip5k1c, Phosphatidylinositol 4-phosphate 5-kinase type-1 gamma (O70161; physiological direction left-to-right; by similarity); Pip5k1b, Phosphatidylinositol 4-phosphate 5-kinase type-1 beta (P70181; physiological direction left-to-right; experimental; PMID:22942276); Pip5k1a, Phosphatidylinositol 4-phosphate 5-kinase type-1 alpha (P70182; physiological direction left-to-right; by similarity)
- Gallus gallus (Chicken): PIP5K1B, Phosphatidylinositol 4-phosphate 5-kinase type-1 beta (Q5ZJ58; physiological direction left-to-right; by similarity)
- Rattus norvegicus (Rat): Pip5k1a, Phosphatidylinositol 4-phosphate 5-kinase type-1 alpha (D3ZSI8; physiological direction left-to-right; by similarity); Pip5k1b, Phosphatidylinositol 4-phosphate 5-kinase type-1 beta (Q5CZZ9; physiological direction left-to-right; by similarity); Pip5k1c, Phosphatidylinositol 4-phosphate 5-kinase type-1 gamma (Q5I6B8; physiological direction left-to-right; by similarity)

Literature: PMID:22942276
